EC 3.2.1.94: glucan 1,6-alpha-isomaltosidase

Reaction catalysed:
- Hydrolysis of (1->6)-alpha-D-glucosidic linkages in polysaccharides, to remove successive isomaltose units from the non-reducing ends of the chains
Other names: exo-isomaltohydrolase; isomalto-dextranase
Comments:
- Optimum activity is on those 1,6-alpha-D-glucans containing 6, 7 and 8 glucose units; those containing 3, 4 and 5 glucose units are hydrolyzed at slower rates.
Class: Hydrolases (EC 3.-.-.-) > Glycosylases (EC 3.2.-.-) > Glycosidases, i.e. enzymes hydrolyzing O- and S-glycosyl compounds (EC 3.2.1.-)

Swiss-Prot proteins (1 in 1 organisms):
- Arthrobacter globiformis: imd (Q44052)
